Automatic matches of the figure's words to Homo sapiens gene names (unchecked): PTAFR, HSPG2, PLCE1, PLCZ1, PLCB1, PLCB2, PLCB3, PLCB4, PLCD1, PLCD3, PLCD4, PLCG1, PLCG2, STAC3, PCLAF, GNAO1, GNAI1, GNAI2, GNAI3, GNAT1, GNAT2, GNAT3, GNAZ, GNAS, GNAL, GNAQ, GNA11, GNA14, GNA15, GNA12, GNA13, MTG1, PLA2G4A, KAT5, PRRT2, PRKCA, PRKCB, PRKCD, PRKCE, PRKCG, PRKCH, PRKCI, PRKCQ, PRKCZ, PRKD3, LPCAT3, LPCAT1, MBOAT2

Caption: Mechanism of PAF-R activation and PAF-mediated signalling pathway [,]. Abbreviations: cPLA2—cytosolic phospholipase A2; DAG—Diacylglycerol; ER—Endoplasmic reticulum; InP2 —inositol 4,5-bisphosphate; InsP3—inositol 1,4,5-triphosphate; LPCAT—lysophosphatidylcholine acyltransferase; PKC—protein kinase C; PLA2—Phospholipase A2; PLC—Phospholipase C; PtdInP2—phosphatidyl 4,5-bisphosphate; TxA2—thromboxane A2.
Paper: Targeting the Platelet-Activating Factor Receptor (PAF-R): Antithrombotic and Anti-Atherosclerotic Nutrients. Rajendran Harishkumar, et al. Nutrients. 2022 Oct;14(20):4414. PMC9607086, F3
Pathway figure: Targeting the Platelet-Activating Factor Receptor (PAF-R): Antithrombotic and Anti-Atherosclerotic Nutrients
